DGKZ (Diacylglycerol kinase zeta, Q13574, 2), Homo sapiens
==========================================================

Lipid metabolism enzyme curated in SwissLipids (SLP:000000922). Curated reactions: 7.

1. 1,2-di-(9Z-octadecenoyl)-sn-glycerol + ATP => 1,2-di-(9Z-octadecenoyl)-sn-glycero-3-phosphate + ADP + H+ (RHEA:40328)
2. 1-hexadecanoyl-2-(9Z-octadecenoyl)-sn-glycerol + ATP => 1-hexadecanoyl-2-(9Z-octadecenoyl)-sn-glycero-3-phosphate + ADP + H+ (RHEA:43417)
3. 1-(9Z-octadecenoyl)-2-hexadecanoyl-sn-glycerol + ATP => 1-(9Z-octadecenoyl)-2-hexadecanoyl-sn-glycero-3-phosphate + ADP + H+ (RHEA:43421)
4. ATP + 1-octadecanoyl-2-(9Z-octadecenoyl)-sn-glycerol => ADP + H+ + 1-octadecanoyl-2-(9Z-octadecenoyl)-sn-glycero-3-phosphate (RHEA:43425)
5. ATP + 1-octadecanoyl-2-(5Z,8Z,11Z,14Z-eicosatetraenoyl)-sn-glycerol => H+ + ADP + 1-octadecanoyl-2-(5Z,8Z,11Z,14Z-eicosatetraenoyl)-sn-glycero-3-phosphate (RHEA:40324)
6. ATP + 1,2-didecanoyl-sn-glycerol => H+ + 1,2-didecanoyl-sn-glycero-3-phosphate + ADP (RHEA:43429)
7. ATP + 1,2-ditetradecanoyl-sn-glycerol => 1,2-ditetradecanoyl-sn-glycero-3-phosphate + ADP + H+ (RHEA:43445)